MNXR183039: reaction in the MetaNetX namespace

Reaction: UDP + a beta-D-Gal-(1->3)-beta-D-GlcNAc-(1->3)-beta-D-Gal-(1->4)-beta-D-Glc-(1<->1')-Cer(d18:1(4E)) = UDP-alpha-D-galactose + Lc3Cer
Not balanced or not checked.

The same reaction in each source database:
- ModelSEED rxn39570: UDP-galactose + Lc3Cer = UDP + Lc4Cer
